Ketoconazole
Pan troglodytes, Comparative Toxicogenomics Database, MeSH D007654

Interactions in context:
- Ketoconazole inhibits the reaction [CYP3A4 protein results in increased oxidation of 7-benzyloxy-4-trifluoromethylcoumarin] (PMID 19299527)
